Mevalonate Pathway (SMP0121209, PW122503)

Organism: Arabidopsis thaliana
Category: Metabolite Pathway / Metabolic

Description
The mevalonate pathway, also known as the isoprenoid pathway, plays an essential role in creating the chemicals needed for many plants to function. This pathway, combined with the MEP/DOXP pathway give many plants their scents, such as cinnamon and ginger, and are responsible for the red colour in tomatoes. The pathway begins with acetyl-CoA, having come from the glycolysis pathway. Acetyl-CoA immediately becomes acetoacetyl-CoA through the enzyme acetyl-CoA acetyltransferase 1/2. Combined, acetoacetyl-CoA and acetyl-CoA react with hydroxymethylglutaryl-CoA synthase to create 3-hydroxy-3methylglutaryl-CoA. From here, this compound is catalyzed by 3-hydroxy-3-methylglutaryl-coenzyme A reductase 1 and becomes (R)-mevalonate. Mevalonate is paired with mevalonate kinase to produce mevalonic acid-5P. In turn, mevalonic acid-5P reacts with phosphomevalonate kinase, and entering the peroxisome and becoming (R)-mevalonic acid-5-pyrophosphate. Remaining in the peroxisome, diphosphomevalonate decarboxylase MVD1 is used alongside (R)-mevalonic acid-5-pyrophosphate to create isopentenyl pyrophosphate, bringing the pathway into the chloroplast. Dimethylallylpyrophosphate is produced after isopentenyl pyrophosphate and isopentenyl diphosphate delta-isomerase II team up to catalyze it. Dimethylallylpyrophosphate then joins forces with isopentenyl again, this time adding geranylgeranyl pyrophosphate synthase 6 and moving into the mitochondria to produce geranyl-PP. This is followed by monoterpenoid biosynthesis.

Proteins
hydroxymethylglutaryl-CoA synthase (HMGS, P54873); Diphosphomevalonate decarboxylase MVD1, peroxisomal (MVD1, O23722); Isopentenyl phosphate kinase (AT1G26640, Q8H1F7); Isopentenyl-diphosphate Delta-isomerase II, chloroplastic (IPP2, Q42553); 3-hydroxy-3-methylglutaryl-coenzyme A reductase 1 (HMG1, P14891); Mevalonate kinase (MK, P46086); Phosphomevalonate kinase, peroxisomal (AT1G31910, Q9C6T1); Geranylgeranyl pyrophosphate synthase 6, mitochondrial (GGPP6, O22043); Probable acetyl-CoA acetyltransferase, cytosolic 2 (AACT1, Q9FIK7); Acetyl-CoA acetyltransferase, cytosolic 1 (ACAT2, Q8S4Y1)

Metabolites
(R)-Mevalonic acid-5-pyrophosphate; (R)-mevalonate; 3-Hydroxy-3-methylglutaryl-CoA; Acetoacetyl-CoA; Acetyl-CoA; Adenosine diphosphate; Adenosine triphosphate; Carbon dioxide; Coenzyme A; Dimethylallylpyrophosphate; Geranyl-PP; Hydrogen Ion; Isopentenyl phosphate; Isopentenyl pyrophosphate; Mevalonic acid-5P; NADP; NADPH; Phosphate; Pyrophosphate; Water

Steps
1. Adenosine triphosphate + Isopentenyl phosphate => Adenosine diphosphate + Isopentenyl pyrophosphate; catalysed by Isopentenyl phosphate kinase (AT1G26640); EC 2.7.4.26; in Cytosol
2. Isopentenyl pyrophosphate <=> Dimethylallylpyrophosphate; catalysed by Isopentenyl-diphosphate Delta-isomerase II, chloroplastic (IPP2); EC 5.3.3.2; in Chloroplast
3. Dimethylallylpyrophosphate + Isopentenyl pyrophosphate => Pyrophosphate + Geranyl-PP; catalysed by Geranylgeranyl pyrophosphate synthase 6, mitochondrial (GGPP6); EC 2.5.1.-,2.5.1.1, 2.5.1.29, 2.5.1.10; in Mitochondrion
4. Acetyl-CoA => Coenzyme A + Acetoacetyl-CoA; catalysed by acetyl-CoA C-acetyltransferase (ACAT2, AACT1); in Cytosol
5. Acetoacetyl-CoA + Acetyl-CoA + Water => Coenzyme A + Hydrogen Ion + 3-Hydroxy-3-methylglutaryl-CoA; catalysed by hydroxymethylglutaryl-CoA synthase (HMGS); in Cytosol
6. 2 NADPH + 3-Hydroxy-3-methylglutaryl-CoA + 2 Hydrogen Ion => (R)-mevalonate + Coenzyme A + 2 NADP; catalysed by 3-hydroxy-3-methylglutaryl-coenzyme A reductase 1 (HMG1); EC 1.1.1.34; in Endoplasmic Reticulum Membrane
7. Adenosine triphosphate + (R)-mevalonate => Hydrogen Ion + Mevalonic acid-5P + Adenosine diphosphate; catalysed by Mevalonate kinase (MK); EC 2.7.1.36; in Cytoplasm
8. Mevalonic acid-5P + Adenosine triphosphate => (R)-Mevalonic acid-5-pyrophosphate + Adenosine diphosphate; catalysed by Phosphomevalonate kinase, peroxisomal (AT1G31910); EC 2.7.4.2; in Peroxisome
9. Adenosine triphosphate + (R)-Mevalonic acid-5-pyrophosphate => Phosphate + Carbon dioxide + Adenosine diphosphate + Isopentenyl pyrophosphate; catalysed by Diphosphomevalonate decarboxylase MVD1, peroxisomal (MVD1); EC 4.1.1.33; in Peroxisome

Linked pathways
Monoterpenoid Biosynthesis (SMP0014204) via Geranyl-PP; Glycolysis (SMP0000859) via Acetyl-CoA

References
PMID 10718197, PMID 27862469, PMID 14593172, PMID 10048488, PMID 8566777, PMID 10617198, PMID 7496400